microRNA: mmu-let-7a-5p
Species: Homo sapiens
Database: miRTarBase
Content: experimentally tested microRNA to target interactions; genes are those of the organism named

Repressed targets with strong evidence (2):
- LIN28A (lin-28 RNA binding posttranscriptional regulator A): Luciferase reporter assay (site uuagguauaguggauugaacuaccucauuuuu, uuagguauaguggauugaacuuacucauuuuu); PMID 26898455
- TGFBR1 (transforming growth factor beta receptor 1): Luciferase reporter assay, Western blotting, qRT-PCR (site GGGAGGUCAAULGUUCLACCUCA); PMID 35386460
